Relations of Homo sapiens CYP2G1P in HumanCyc, through Pathway Commons
The pairs below are inferred automatically from reactions and complexes. Any citations are for those, not for the pair itself.

CYP2G1P catalyses a step that precedes the step catalysed by ALDH1B1; ALDH3A1; ALDH3B1; ALDH3B2; UGT2B11 [PMID 1352209, 2249376, 2362266, 3557628, 8301571, 13872096 and 1 more].
CYP2G1P controls consumption of (-)-cotinine [PMID 2362266, 3557628, 8079500, 10409404, 13872096].
CYP2G1P controls production of 5'-Hydroxycotinine [PMID 10409404]; N'-Hydroxymethylnorcotinine [PMID 8079500, 10409404]; trans-3-hydroxycotinine [PMID 2362266, 3557628, 13872096].